Curated chemical-gene interactions, Comparative Toxicogenomics Database
Organism: Canis lupus familiaris

Interactions in context:
- CYP3A4 protein affects the metabolism of the compound (PMID 15801540)
- CYP3A5 protein affects the metabolism of the compound (PMID 15801540)

Compound: Midazolam (MeSH D008874)
